A KEGG ortholog group

[Reactions catalysed]
L-Arginine <=> N(omega)-Hydroxyarginine (R11033)

[Pathways]
Biosynthesis of various antibiotics (map00998)
Metabolic pathways (map01100)
Biosynthesis of secondary metabolites (map01110)

[Modules]
Cycloserine biosynthesis, arginine/serine => cycloserine (M00785)

Name of this ortholog: Nomega-hydroxy-L-arginine synthase
KEGG ortholog K19741
Symbol: dcsA
EC: 1.14.-.-

[References]
Kumagai T et al. Molecular cloning and heterologous expression of a biosynthetic gene cluster for the antitubercular agent D-cycloserine produced by Streptomyces lavendulae. Antimicrob Agents Chemother 54:1132-9 (2010) doi:10.1128/AAC.01226-09
Kumagai T et al. Heme protein and hydroxyarginase necessary for biosynthesis of D-cycloserine. Antimicrob Agents Chemother 56:3682-9 (2012) doi:10.1128/AAC.00614-12
